Organism: Streptococcus uberis (strain ATCC BAA-854 / 0140J)

Member: Fructose-1,6-bisphosphatase class 3, gene fbp (SUB0619), UniProt B9DRN4, EC 3.1.3.11
  beta-D-fructose 1,6-bisphosphate + H2O = beta-D-fructose 6-phosphate + phosphate [RHEA:11064]
  Cofactors: Mn(2+)
  Evidence for the pathway: by sequence model

Pathway: gluconeogenesis (carbohydrate biosynthesis) in Streptococcus uberis (strain ATCC BAA-854 / 0140J).
